One subsystem of Published model iRS1597, a genome-scale metabolic model of Arabidopsis thaliana: 4 reactions and 2 genes.
The model file names no subsystems; reactions are grouped by the subsystem or pathway that their identifiers have in BiGG, VMH, KEGG or MetaCyc, so a group may be only a fragment of its pathway.

reaction | equation | compartment | EC | gene rule | PMID
Propionyladenylate:CoA propionyltransferase | AMP + H+ + Propanoyl-CoA ⇌ CoA + Propionyladenylate | cytoplasm | - | - | -
Propanoate:CoA ligase (AMP-forming) | Diphosphate + Propionyladenylate ⇌ ATP + Propanoate | cytoplasm | - | - | -
2-Hydroxybutyrate:NAD+ oxidoreductase | NAD+ + 2-Hydroxybutanoic acid → NADH + H+ + 2-Oxobutanoate | cytoplasm | - | AT4G17260 | -
Propanoyl-CoA:(acceptor) 2,3-oxidoreductase | Propanoyl-CoA + Electron-transferring flavoprotein ⇌ Propenoyl-CoA + Reduced electron-transferring flavoprotein | cytoplasm | - | IBR3 [AT3G06810] | -

Genes: AT4G17260, IBR3

Subsystem: Propanoate metabolism